8-(3-chlorostyryl)caffeine
Rattus norvegicus, Comparative Toxicogenomics Database, MeSH C081320

Interactions in context:
- 8-(3-chlorostyryl)caffeine binds to and results in decreased activity of ADORA2A protein (PMID 15641640, 18608257, 19966059)
- 8-(3-chlorostyryl)caffeine inhibits the reaction [2-(4-(2-carboxyethyl)phenethylamino)-5'-N-ethylcarboxamidoadenosine inhibits the reaction [Phenylephrine results in increased expression of ADORA2A mRNA]] (PMID 19966059)
- 8-(3-chlorostyryl)caffeine inhibits the reaction [2-(4-(2-carboxyethyl)phenethylamino)-5'-N-ethylcarboxamidoadenosine inhibits the reaction [Phenylephrine results in increased expression of ADORA2A protein]] (PMID 19966059)
- 8-(3-chlorostyryl)caffeine inhibits the reaction [[Oxidopamine co-treated with Levodopa] results in increased expression of ADORA2A protein] (PMID 21195062)
- 8-(3-chlorostyryl)caffeine inhibits the reaction [Haloperidol results in increased expression of FOS mRNA] (PMID 10199625)
- 8-(3-chlorostyryl)caffeine promotes the reaction [Quinpirole inhibits the reaction [Reserpine results in increased expression of FOS protein]] (PMID 8577368)
- 8-(3-chlorostyryl)caffeine inhibits the reaction [[9-(2-hydroxy-3-nonyl)adenine co-treated with 4-nitrobenzylthioinosine] inhibits the reaction [Phenylephrine results in increased expression of NPPA mRNA]] (PMID 19966059)
- 8-(3-chlorostyryl)caffeine inhibits the reaction [Haloperidol results in increased expression of NTS mRNA] (PMID 10199625)
